A pathway in Rattus norvegicus.

How the pathway is wired (the order is not curated; it follows the arrows of the diagram):
1. Igf1r -> Insulin Receptor Substrates (Shc3, Irs1, Irs2, Shc1, IRS4, Shc2, Gab1)
2. Insulin Receptor Substrates (Shc3, Irs1, Irs2, Shc1, IRS4, Shc2, Gab1) -> Ras-MAPK Signaling (Rac1, Grb2, Sos1, Rac2, Rrad, Grb14, Sos2, Raf1, Hras, Grb10)
3. Insulin Receptor Substrates (Shc3, Irs1, Irs2, Shc1, IRS4, Shc2, Gab1) -> Irs1:AABR07037536.1 complex
4. Ras-MAPK Signaling (Rac1, Grb2, Sos1, Rac2, Rrad, Grb14, Sos2, Raf1, Hras, Grb10) -> MEK/MAP Kinases (Mink1, Map4k4, Map3k2, Mapk12, Map3k5, Mapk10, Map3k3, Map4k1, Mapk3, Map2k7, Mapk13, LOC100912399 (Map3k1), Map4k3, Map2k6, Map3k8, Map3k12, Map2k4, LOC100912585, Mapk14, Map3k11, LOC100910771 (Map3k7), Mapk11, Mapk9, Mapk6, Map3k13, Map2k3, Mapk4, Map4k2, Map2k5, Map3k10, Mapk1, Map2k1, Map3k6, Map3k4, Map3k9, Map4k5, Map2k2, Mapk8, Map3k14)
5. MEK/MAP Kinases (Mink1, Map4k4, Map3k2, Mapk12, Map3k5, Mapk10, Map3k3, Map4k1, Mapk3, Map2k7, Mapk13, LOC100912399 (Map3k1), Map4k3, Map2k6, Map3k8, Map3k12, Map2k4, LOC100912585, Mapk14, Map3k11, LOC100910771 (Map3k7), Mapk11, Mapk9, Mapk6, Map3k13, Map2k3, Mapk4, Map4k2, Map2k5, Map3k10, Mapk1, Map2k1, Map3k6, Map3k4, Map3k9, Map4k5, Map2k2, Mapk8, Map3k14) -> Cell Growth Differentiation
6. MEK/MAP Kinases (Mink1, Map4k4, Map3k2, Mapk12, Map3k5, Mapk10, Map3k3, Map4k1, Mapk3, Map2k7, Mapk13, LOC100912399 (Map3k1), Map4k3, Map2k6, Map3k8, Map3k12, Map2k4, LOC100912585, Mapk14, Map3k11, LOC100910771 (Map3k7), Mapk11, Mapk9, Mapk6, Map3k13, Map2k3, Mapk4, Map4k2, Map2k5, Map3k10, Mapk1, Map2k1, Map3k6, Map3k4, Map3k9, Map4k5, Map2k2, Mapk8, Map3k14) -> p90 Rsk Kinases (Rps6ka4, Rps6ka3, Rps6ka6, Rps6ka5, Rps6ka1, Rps6ka2)
7. Irs1:AABR07037536.1 complex -> PDK/Akt Signaling (Gsk3b, Akt2, Akt1, Sgk3, Sgk1, Gsk3a, Pdpk1, Sgk2)
8. PDK/Akt Signaling (Gsk3b, Akt2, Akt1, Sgk3, Sgk1, Gsk3a, Pdpk1, Sgk2) -| Tor Signaling (Tsc2, Tsc1)
9. PDK/Akt Signaling (Gsk3b, Akt2, Akt1, Sgk3, Sgk1, Gsk3a, Pdpk1, Sgk2) -> Vesicular Trafficking (Stxbp2, Cyth3, Kif5b, Ehd2, Arf6, Rab4a, Cap1, Stxbp1, Crk, Stxbp4, Tbc1d4, Sh2b2, Ehd1, Arhgap33, Stx4, Snap25, Rhoq, SNAP23, Cblb, Stxbp3, Cbl, Flot2, Cblc, Myo1c, Rhoj, Sorbs1, Arf1, Rapgef1, Vamp2, Flot1, Kif3a)
10. PDK/Akt Signaling (Gsk3b, Akt2, Akt1, Sgk3, Sgk1, Gsk3a, Pdpk1, Sgk2) -> Transcriptional Regulators & Immediate Early Genes (Srf, Elk1, Foxo1, Fos, Jun, Foxo3, Egr1)
11. Tor Signaling (Tsc2, Tsc1) -| Rheb
12. Rheb -> mTORC1 (Raptor (Rptor):Mtor complex)
13. mTORC1 (Raptor (Rptor):Mtor complex) -| Insulin Receptor Substrates (Shc3, Irs1, Irs2, Shc1, IRS4, Shc2, Gab1)
14. mTORC1 (Raptor (Rptor):Mtor complex) -> p70 S6 Kinases (Rps6kb2, Rps6kb1)
15. mTORC1 (Raptor (Rptor):Mtor complex) -> Translation Regulation (Eif4ebp1, Eif4e)
16. Vesicular Trafficking (Stxbp2, Cyth3, Kif5b, Ehd2, Arf6, Rab4a, Cap1, Stxbp1, Crk, Stxbp4, Tbc1d4, Sh2b2, Ehd1, Arhgap33, Stx4, Snap25, Rhoq, SNAP23, Cblb, Stxbp3, Cbl, Flot2, Cblc, Myo1c, Rhoj, Sorbs1, Arf1, Rapgef1, Vamp2, Flot1, Kif3a) -> Slc2a4
17. PI 3-Kinase isoforms (Pik3cd, Pik3c3, PIK3R3, Pik3r1, Pik3c2g, Pik3r2, Pik3cg, LOC100910021, Pik3r4, Pik3c2a, AABR07037536.1) -> Irs1:AABR07037536.1 complex
18. Reg1a -> Insr
19. Insr -> Insulin Receptor Substrates (Shc3, Irs1, Irs2, Shc1, IRS4, Shc2, Gab1)

Also drawn, without a connecting line: Metabolic Regulation (Gyg1, Pfkm, Gys1, Pfkl, Gys2, Ppp1r3a, Lipe); Modulators of Insulin Action (Ptprf, Ikbkb, Socs3, Prkch, Prkcd, Pten, Trib3, Xbp1, Prkcb, Enpp1, Prkcz, Prkcq, Prkaa2, Ptpn1, Mapk8, Inppl1, Inpp4a, Ptpn11, Socs1, Prkci, Prkaa1, Prkca); Slc2a1

Members (161): Stxbp2, Pik3cd, Pik3c3, Cyth3, Ptprf, Rac1, Gsk3b, Reg1a, Mink1, Grb2, Shc3, Irs1, Slc2a1, Rps6ka4, Ikbkb, Map4k4, Socs3, Prkch, Kif5b, Ehd2, Arf6, Gyg1, Akt2, Srf, Map3k2, Rab4a, Prkcd, Akt1, Cap1, Rheb, Pfkm, Stxbp1, Pik3r3, Mapk12, Pik3r1, Map3k5, Irs2, Pik3c2g, Pik3r2, Mapk10, Map3k3, Map4k1, Mapk3, Rps6ka3, Pten, Elk1, Shc1, Crk, Trib3, Stxbp4, Rps6ka6, Insr, Xbp1, Foxo1, Eif4ebp1, Tbc1d4, Prkcb, Map2k7, Rps6kb2, Sos1, Rac2, Fos, Pik3cg, Rrad, AABR07037536.1, Irs4, Sgk3, Sh2b2, Mapk13, Gys1, Tsc2, LOC100910021, Ehd1, Map3k1, Map4k3, Enpp1, Map2k6, Arhgap33, Slc2a4, Map3k8, Pfkl, Tsc1, Map3k12, Rps6ka5, Stx4, Igf1r, Prkcz, Snap25, Map2k4, Grb14, Prkcq, Rps6ka1, LOC100912585, Rps6ka2, Mapk14, Rps6kb1, Rhoq, Map3k11, Prkaa2, Snap23, Ptpn1, Rptor, Mapk8, Inppl1, Cblb, Map3k7, Stxbp3, Inpp4a, Sgk1, Cbl, Pik3r4, Mapk11, Mapk9, Ptpn11, Gys2, Jun, Socs1, Mapk6, Eif4e, Shc2, Flot2, Cblc, Myo1c, Gab1, Rhoj, Gsk3a, Prkci, Prkaa1, Sorbs1, Sos2, Map3k13, Ppp1r3a, Raf1, Arf1, Mtor, Prkca, Lipe, Map2k3, Mapk4, Map4k2, Pdpk1, Hras, Rapgef1, Foxo3, Map2k5, Grb10, Egr1, Map3k10, Vamp2, Pik3c2a, Mapk1, Flot1, Map2k1, Map3k6, Sgk2, Map3k4, Map3k9, Kif3a, Map4k5, Map2k2, Map3k14

This is the pathway: Insulin signaling
Organism: Rattus norvegicus. WikiPathways WP439.
This pathway was inferred from Homo sapiens pathway WP481 (r94171)] with a 98.0% conversion rate.
Classified as: insulin signaling pathway

Insulin signaling influences energy metabolism as well as growth. The presence of insulin signals the fed state, and this signal is passed via the AKT branch, which leads to the uptake of glucose from the blood. Other branches of the signal cascade lead to cell growth and differentation.

Diagram labels: Glucose Transport
Literature for components:
- Reg1a: PMID 11282018
References:
- Saltiel AR et al. (2001) Insulin signalling and the regulation of glucose and lipid metabolism. Nature. PMID 11742412
- Quon MJ et al. (1991) A mathematical model and computer simulation study of insulin sensitive glucose transporter regulation. J Theor Biol. PMID 1890850
- Saxton RA et al. (2017) mTOR Signaling in Growth, Metabolism, and Disease. Cell. PMID 28283069
- Bevan P (2001) Insulin signalling. J Cell Sci. PMID 11282018